Organism: Homo sapiens
Source: UniProt tissue, tissue

Members (6):
COL19A1, POU2AF3, SNAI1, SOX7, SSX1, SSX2

Category: Mesenchymal